(2E)-7-Carboxy-4-methyl-5-oxohept-2-enoyl-CoA + H2O <=> 7-Carboxy-3-hydroxy-4-methyl-5-oxoheptanoyl-CoA
KEGG reaction R13485

## Equation
(2E)-7-Carboxy-4-methyl-5-oxohept-2-enoyl-CoA + H2O <=> 7-Carboxy-3-hydroxy-4-methyl-5-oxoheptanoyl-CoA

## Compounds
* H2O (C00001, H2O)
* (2E)-7-Carboxy-4-methyl-5-oxohept-2-enoyl-CoA (C23023, C30H46N7O20P3S)
* 7-Carboxy-3-hydroxy-4-methyl-5-oxoheptanoyl-CoA (C23024, C30H48N7O21P3S)

## Pathways
* Steroid degradation (map00984)

## Enzymes
* (EC 4.2.1.-)

## Orthologs
* enoyl-CoA hydratase (scdN, K28232)

## Comment
* enoyl-CoA hydratase

## References
* Horinouchi M and Hayashi T. Identification of the Coenzyme A (CoA) Ester Intermediates and Genes Involved in  the Cleavage and Degradation of the Steroidal C-Ring by Comamonas testosteroni  TA441. Appl Environ Microbiol 87:e0110221 (2021) PMID:34232729
